GRF10, 14-3-3-like protein GF14 epsilon (Arabidopsis thaliana)

Lipid-related gene in the LIPID MAPS Proteome Database (LMP009648). Gene ID 838837. UniProt P48347, F4I1C1.

Synonyms: 14-3-3 PROTEIN G-BOX FACTOR14 EPSILON; 14-3-3EPSILON; general regulatory factor 10; GF14 EPSILON; GRF10
Summary: Encodes a 14-3-3 protein. This protein is reported to interact with the BZR1 transcription factor involved in brassinosteroid signaling and may affect the nucleocytoplasmic shuttling of BZR1